A lipid-related gene of Arabidopsis thaliana (LIPID MAPS Proteome Database).

GO function: acetyl-CoA carboxylase activity (IEA)
GO process: fatty acid biosynthetic process (IEA)
GO component: acetyl-CoA carboxylase complex (IEA)
Domains: Acetyl-CoA biotin carboxyl carrier; Biotin/lipoyl attachment; Single hybrid motif

This is CAC1, chloroplastic acetylcoenzyme A carboxylase 1 (Arabidopsis thaliana).